IL4-IL4R complex
Homo sapiens, CORUM

Functions: protein binding; signaling
Purification: cross-linking study
Reference: PMID 8266078

Subunits (2):
- IL4 (interleukin 4): Interleukin-4
- IL4R (interleukin 4 receptor): Interleukin-4 receptor subunit alpha
